inactive rhomboid protein
KEGG ortholog K27588
Symbol: RHBDF

[Pathways]
- TNF signaling pathway (map04668)

[Genes in model organisms]
- Homo sapiens (human): RHBDF1, RHBDF2
- Mus musculus (house mouse): Rhbdf1, Rhbdf2
- Rattus norvegicus (rat): Rhbdf1, Rhbdf2
